PEP4 (SGD:S000006075)
GO-CAM causal activity model. Organism: Saccharomyces cerevisiae S288C.

Annotated activities:
- PEP4 acts in cytoplasm to vacuole targeting by the Cvt pathway [PMID 19793921]
- PEP4 acts in protein catabolic process [PMID 16183335]
- PEP4 acts in microautophagy [PMID 12529432]
- PEP4 acts in autophagy [PMID 23382696]
- PEP4 acts in macroautophagy [PMID 29514932]
- PEP4 acts in pexophagy [PMID 31332264]
- PEP4 has peptidase activity [PMID 7002931]
Other statements:
- PEP4 (located in endoplasmic reticulum) [PMID 26928762]
- PEP4 (located in fungal-type vacuole) [PMID 26928762]
- PEP4 (located in mitochondrion) [PMID 24769239]